The Chimeric Alpha-Peptide-Oligourea Foldamer-Chloride Channel (POF-CC) Family (TC 1.D.312)
============================================================

Transporter Classification Database family. Class 1: Channels/Pores; subclass 1.D: Non-Ribosomally Synthesized Channels.

The Chimeric α-Peptide-Oligourea Foldamer-Chloride Channel (POF-CC) Family Transmembrane ion channels made up of amphiphilic peptide-oligourea chimeric helices have been develooped. They consist of an oligourea segment (7-mer) attached to the C-terminus of a short peptide (8-mer). Mass spectrometry (MS) and transmission electron microscopy (TEM) analyses showed that in an aqueous solution, two of these chimeras (HPU-E and HPU-N) independently formed defined oligomeric structures. TEM also showed that they form fiber bundles. The third related chimera, HPU-F, did not oligomerize (MS) but formed spherical nanostructures (TEM). HPU-E and HPU-N exhibit anion transport activities across lipid bilayers via an antiport mechanism (HPU-N > HPU-E). The anion selectivity of HPU-N is Cl- > NO3- > Br- > SCN- > I- > AcO> F-, which can be due to anion binding within the channels rather than size exclusion. Patch-clamp data supported HPU-N's Cl- selectivity (PCl-/PI- = 3.26). X-ray crystal structure (1.77 Å) of HPU-N reveals well-packed α-helices, and cryo-electron microscopy data showed the formation of nanotubes (13.7 Å diameter pores) and transmembrane channels (Dutta et al. 2024).